LPS lipid A biosynthesis in Polynucleobacter necessarius subsp. necessarius (strain STIR1)

Class: Bacterial outer membrane biogenesis

Member: UDP-3-O-acylglucosamine N-acyltransferase, gene lpxD (Pnec_0517), UniProt B1XTV3, EC 2.3.1.191
  a UDP-3-O-[(3R)-3-hydroxyacyl]-alpha-D-glucosamine + a (3R)-hydroxyacyl-[ACP] = a UDP-2-N,3-O-bis[(3R)-3-hydroxyacyl]-alpha-D-glucosamine + holo-[ACP] + H(+) [RHEA:53836]
  Evidence for the pathway: by sequence model
